CTP biosynthesis via de novo pathway in Shewanella woodyi (strain ATCC 51908 / MS32)

Class: Pyrimidine metabolism

Sub-pathway: CTP from UDP
Step 2 of 2: CTP synthase, gene pyrG (Swoo_3351), UniProt B1KPT7, EC 6.3.4.2
  UTP + L-glutamine + ATP + H2O = CTP + L-glutamate + ADP + phosphate + 2 H(+) [RHEA:26426]
  L-glutamine + H2O = L-glutamate + NH4(+) [RHEA:15889]
  UTP + NH4(+) + ATP = CTP + ADP + phosphate + 2 H(+) [RHEA:16597]
  Regulation: Allosterically activated by GTP, when glutamine is the substrate; GTP has no effect on the reaction when ammonia is the substrate. The allosteric effector GTP functions by stabilizing the protein conformation that binds the tetrahedral intermediate(s) formed during glutamine hydrolysis. Inhibited by the product CTP, via allosteric rather than competitive inhibition.
  Evidence for the pathway: by sequence model
